Causal activity model. Organism: Xenopus laevis.

1. activity of sox17a.L [chromatin immunoprecipitation-seq: PMID 32894225]
   part of: regulation of Wnt signaling pathway (input hnf1b.L; input XB-GENE-17343554; input foxa1.L; input nodal1.L) [PMID 32894225]
2. activity of sox17a.L [chromatin immunoprecipitation-seq: PMID 32894225]
   part of: endodermal cell fate specification (input ctnnb1.L) [PMID 32894225]

Gene products: XB-GENE-17343554, ctnnb1.L, foxa1.L, hnf1b.L, nodal1.L, sox17a.L

Model: Sox17 and β-catenin co-occupy Wnt-responsive enhancers to govern the endoderm gene regulatory network